Pathway figure: Metabolic pathway of prostaglandins via cyclooxygenase
Paper: Involvement of eicosanoids in the pathogenesis of pancreatic cancer: The roles of cyclooxygenase-2 and 5-lipoxygenase. Lawrence M Knab, et al. World J Gastroenterol. 2014 Aug 21;20(31):10729-10739. PMC4138453, F2
Automatic matches of the figure's words to Homo sapiens gene names (unchecked): COX6A2, COX4I1, COX10, COX11, COX6A1, COX6B1, COX17, COX5B, COX5A, COX8C, COX7A2, COX7B, COX8A, COX15, COX6B2, COX7B2, PGD, COX7A1, COX4I2

Caption: Metabolic pathway of prostaglandins via cyclooxygenase. Arachidonic acid is released from membrane phospholipids by phospholipase A2 and converted to PGG2 and subsequently PGH2 by COX. PGH2 is then converted to PGI2, TXA2, PGD2, and PGE2. cPLA2: Cytosolic phospholipase A2; COX: Cyclooxygenase; PG: Prostaglandin; TX: Thromboxane.
